MNXR146660: undecaprenyldiphospho-muramoylpentapeptide beta-N-acetylglucosaminyltransferase

Reaction: UDP (MNXM1102130) + G10553 (MNXM728117) = G10552 (MNXM732174) + UDP-N-acetyl-D-glucosamine (MNXM736712)
Not balanced or not checked.
Compounds:
- UDP (MNXM1102130; keggG:G10619)
- G10553 (MNXM728117; keggG:G10553)
- G10552 (MNXM732174; keggG:G10552)
- UDP-N-acetyl-D-glucosamine (MNXM736712; keggG:G10610)
EC numbers: 2.4.1.227 (undecaprenyldiphospho-muramoylpentapeptide beta-N-acetylglucosaminyltransferase)

The same reaction in each source database:
- KEGG R06173: G10552 + UDP-N-acetyl-D-glucosamine <=> G10553 + UDP
